dgat1b (ZFIN:ZDB-GENE-040718-158)
GO-CAM causal activity model. Organism: Danio rerio.

Annotated activities:
- dgat1b acts causally upstream of or within response to yeast [direct assay: PMID 23947337]